CNIH1 (Homo sapiens): relations recorded in Comparative Toxicogenomics Database

CNIH1 is affected by 2,3,7,8-tetrachlorodibenzodioxine [PMID 17101203]; 2-methylcholine [PMID 21179406]; Selenium [PMID 19244175]; all-trans-retinoic acid [PMID 33167477]; bisphenol A [PMID 21786754, 25181051, 30903817]; chloropicrin [PMID 26352163]; cobalt dichloride [PMID 17553155]; copper(II) sulfate [PMID 19549813]; crocidolite asbestos [PMID 29523930]; dicrotophos [PMID 28302478]; doxorubicin [PMID 29803840]; kojic acid [PMID 16595896]; lead(0) [PMID 37386098]; ozone [PMID 35430440]; valproic acid [PMID 19101580].